Reaction: GDP (MNXM1103285) + an alpha-D-Man-(1->3)-[alpha-D-Man-(1->6)]-beta-D-Man-(1->4)-beta-D-GlcNAc-(1->4)-alpha-D-GlcNAc-diphospho-di-trans,poly-cis-dolichol (MNXM1560885) = GDP-alpha-D-mannose (MNXM1104188) + an alpha-D-Man-(1->3)-beta-D-Man-(1->4)-beta-D-GlcNAc-(1->4)-alpha-D-GlcNAc-diphospho-di-trans,poly-cis-dolichol (MNXM1560883)
Not balanced or not checked.

The same reaction in each source database:
- Rhea: an alpha-D-Man-(1->3)-beta-D-Man-(1->4)-beta-D-GlcNAc-(1->4)-alpha-D-GlcNAc-diphospho-di-trans,poly-cis-dolichol + GDP-alpha-D-mannose = an alpha-D-Man-(1->3)-[alpha-D-Man-(1->6)]-beta-D-Man-(1->4)-beta-D-GlcNAc-(1->4)-alpha-D-GlcNAc-diphospho-di-trans,poly-cis-dolichol + GDP + H(+)

Names: GDP-Man:Man2GlcNAc2-PP-dolichol alpha-1,6-mannosyltransferase
EC numbers: 2.4.1.257 (GDP-Man:Man2GlcNAc2-PP-dolichol alpha-1,6-mannosyltransferase)
Source identifiers: Rhea 29519
MetaNetX MNXR166582
